Curated lipid reactions of one Mycobacterium tuberculosis H37Rv enzyme (SwissLipids):

- A + 3-oxo-23,24-bisnor-4-cholenoyl-CoA => 3-oxo-23,24-bisnor-chol-4,17-dien-22-oyl-CoA + hydrogen donor [RHEA:46325]

Name of this entry: fadE28-fadE29 (Acyl-CoA dehydrogenase FadE28, P71857, P71858), Mycobacterium tuberculosis H37Rv.